Compound: Phenicarbazide
KEGG compound C19498

## Properties
* Formula: C7H9N3O
* Exact mass: 151.0746
* Mol weight: 151.17

## Cross-references
* CAS: 103-03-7
* PubChem: 124490170
* ChEBI: 82521
